Complex: Arnt-Sim2 complex
Species: Mus musculus
Database: CORUM
Description: The murine SIM factors, in combination with ARNT, attenuate transcription from the hypoxia-inducible erythropoietin (EPO) enhancer during hypoxia.
Functions: regulation of RNA biosynthetic process; regulation of transcription, DNA-templated
Purification: coimmunoprecipitation
Reference: PMID 11782478

Subunits (2):
- Arnt (aryl hydrocarbon receptor nuclear translocator): Aryl hydrocarbon receptor nuclear translocator
- Sim2 (single-minded family bHLH transcription factor 2): Single-minded homolog 2
